Reaction: L-lysine + glycine + L-tyrosine = Glycyl-Tyrosyl-Lysine + 2 H2O
Mass and charge balanced.
Compounds:
- L-lysine (MNXM1364268; chebi:32551), C6H15N2O2, charge 1, SMILES [NH3+]CCCC[C@H]([NH3+])C(=O)[O-]
- glycine (MNXM29; chebi:57305), C2H5NO2, charge 0, SMILES [NH3+]CC(=O)[O-]
- L-tyrosine (MNXM76; chebi:58315), C9H11NO3, charge 0, SMILES [NH3+][C@@H](CC1=CC=C(O)C=C1)C(=O)[O-]
- Glycyl-Tyrosyl-Lysine (MNXM744727; biggM:glytyrlys), C17H27N4O5, charge 1, SMILES NCC(=O)N[C@@H](CC1=CC=C(O)C=C1)C(=O)N[C@H](CCCC[NH3+])C(=O)O
- H2O (WATER; mnx:WATER), H2O, charge 0, SMILES [H]O[H]

The same reaction in each source database:
- BiGG: Glycine + L-Lysine + L-Tyrosine = 2 H2O H2O + Glycyl-Tyrosyl-Lysine
- VMH: 2 Water + Glycyl-Tyrosyl-Lysine => Glycine + L-lysine + L-tyrosine

Names: Metabolism (Formation/Degradation) of GlytyrLys

Source identifiers: BiGG GLYTYRLYSr, VMH GLYTYRLYSr
MetaNetX MNXR157887
